RHEA:78575: (3S)-hydroxydocosanoyl-CoA = (2E)-docosenoyl-CoA + H2O

Left side:
- (3S)-hydroxydocosanoyl-CoA [(3S)-3-hydroxydocosanoyl-CoA(4−)]: CHEBI:87564; formula C43H74N7O18P3S, charge -4; SMILES CCCCCCCCCCCCCCCCCCC[C@H](O)CC(=O)SCCNC(=O)CCNC(=O)[C@H](O)C(C)(C)COP(=O)([O-])OP(=O)([O-])OC[C@H]1O[C@@H](n2cnc3c(N)ncnc32)[C@H](O)[C@@H]1OP(=O)([O-])[O-]
Right side:
- (2E)-docosenoyl-CoA [trans-2-docosenoyl-CoA(4−)]: CHEBI:74692; formula C43H72N7O17P3S, charge -4; SMILES CCCCCCCCCCCCCCCCCCC/C=C/C(=O)SCCNC(=O)CCNC(=O)[C@H](O)C(C)(C)COP(=O)([O-])OP(=O)([O-])OC[C@H]1O[C@@H](n2cnc3c(N)ncnc32)[C@H](O)[C@@H]1OP(=O)([O-])[O-]
- H2O [water]: CHEBI:15377; formula H2O, charge 0; SMILES O
Reaction SMILES (left to right): CCCCCCCCCCCCCCCCCCC[C@H](O)CC(=O)SCCNC(=O)CCNC(=O)[C@H](O)C(C)(C)COP(=O)([O-])OP(=O)([O-])OC[C@H]1O[C@@H](N2C=NC3=C2N=CN=C3N)[C@H](O)[C@@H]1OP(=O)([O-])[O-]>>CCCCCCCCCCCCCCCCCCC/C=C/C(=O)SCCNC(=O)CCNC(=O)[C@H](O)C(C)(C)COP(=O)([O-])OP(=O)([O-])OC[C@H]1O[C@@H](N2C=NC3=C2N=CN=C3N)[C@H](O)[C@@H]1OP(=O)([O-])[O-].[H]O[H]
Status: approved, chemically balanced.
Gene Ontology function: GO:0018812 3-hydroxyacyl-CoA dehydratase activity
Specific form of: a long-chain (3S)-3-hydroxy fatty acyl-CoA = a long-chain (2E)-enoyl-CoA + H2O (RHEA:78915)
